Organism: Escherichia coli K-12 MG1655
EC: 2.7.1.12
General function: Involved in shikimate kinase activity
Specific function: ATP + D-gluconate = ADP + 6-phospho-D- gluconate

## Metabolites
6-Phosphogluconic acid; Adenosine triphosphate; ADP; Gluconic acid; Hydrogen ion

## Gene Ontology
Function: adenyl nucleotide binding; adenyl ribonucleotide binding; ATP binding; binding; catalytic activity; kinase activity; nucleoside binding; purine nucleoside binding; shikimate kinase activity; transferase activity; transferase activity, transferring phosphorus-containing groups
Process: carbohydrate metabolic process; metabolic process; primary metabolic process

## References
PMID 9278503, PMID 16738553, PMID 9135111, PMID 11468405, PMID 8655507

Protein: Thermoresistant gluconokinase (gntK, b3437, UniProt P46859); also called Gluconate kinase 2